Pathway figure: Biosynthetic pathway of IMP (Adapted with permission
Paper: Purine Chemistry in the Early RNA World at the Origins of Life: From RNA and Nucleobases Lesions to Current Key Metabolic Routes. Jean‐Luc Décout, et al. Chembiochem. 2025 Apr 16;26(11). PMC12135143, S1
Automatic matches of the figure's words to Homo sapiens gene names (unchecked): S100A6, HT, PFAS, MAZ, PURA, AIR, AIRN, PURB, IMPA1, BRAP, ATIC

Caption: Biosynthetic pathway of IMP (Adapted with permission.[ 72 ] Copyright, The KEGG database)
